# 2-deoxy-D-glucose 6-phosphate phosphohydrolase
KEGG reaction R02587

Equation
2-Deoxy-D-glucose 6-phosphate + H2O <=> 2-Deoxy-D-glucose + Orthophosphate

Compounds
  H2O (C00001, H2O)
  Orthophosphate (C00009, H3PO4)
  2-Deoxy-D-glucose (C00586, C6H12O5)
  2-Deoxy-D-glucose 6-phosphate (C06369, C6H13O8P)

Substrate-product pairs
  2-Deoxy-D-glucose / 2-Deoxy-D-glucose 6-phosphate (RC00017)

Enzymes
  2-deoxyglucose-6-phosphatase (EC 3.1.3.68)

Cross-references
  RHEA: 22239
